iPC815: Purine and Pyrimidine Biosynthesis
Organism: Yersinia pestis CO92
24 reactions and 22 genes.

- 5-amino-1-(5-phospho-D-ribosyl)imidazole-4-carboxylate ⇌ 5-phosphoribosyl-5-carboxyaminoimidazole in the cytosol. Phosphoribosylaminoimidazole carboxylase (mutase rxn) (EC 5.4.99.18), encoded by purE.
- L-Aspartate + Carbamoyl phosphate → N-Carbamoyl-L-aspartate + H+ + Phosphate in the cytosol. Aspartate carbamoyltransferase (EC 2.1.3.2), encoded by pyrI and pyrB.
- (S)-Dihydroorotate + H2O ⇌ N-Carbamoyl-L-aspartate + H+ in the cytosol. Dihydroorotase (EC 3.5.2.3), encoded by pyrC.
- ATP + L-Glutamine + H2O + UTP → ADP + CTP + L-Glutamate + 2 H+ + Phosphate in the cytosol. CTP synthase (glutamine) (EC 6.3.4.2), encoded by pyrG.
- (S)-Dihydroorotate + Ubiquinone-8 → Orotate + Ubiquinol-8 in the cytosol. Dihydoorotic acid dehydrogenase (quinone8), encoded by pyrD.
- Orotidine 5'-phosphate + Diphosphate ⇌ Orotate + 5-Phospho-alpha-D-ribose 1-diphosphate in the cytosol. Orotate phosphoribosyltransferase (EC 2.4.2.10), encoded by pyrE.
- L-Glutamine + H2O + 5-Phospho-alpha-D-ribose 1-diphosphate → L-Glutamate + Diphosphate + 5-Phospho-beta-D-ribosylamine in the cytosol. Glutamine phosphoribosyldiphosphate amidotransferase (EC 2.4.2.14), encoded by purF.
- ATP + Glycine + 5-Phospho-beta-D-ribosylamine ⇌ ADP + N1-(5-Phospho-D-ribosyl)glycinamide + H+ + Phosphate in the cytosol. Phosphoribosylglycinamide synthase (EC 6.3.4.13), encoded by purD.
- 10-Formyltetrahydrofolate + N1-(5-Phospho-D-ribosyl)glycinamide ⇌ N2-Formyl-N1-(5-phospho-D-ribosyl)glycinamide + H+ + 5,6,7,8-Tetrahydrofolate in the cytosol. Phosphoribosylglycinamide formyltransferase (EC 2.1.2.2), encoded by purN.
- ATP + N2-Formyl-N1-(5-phospho-D-ribosyl)glycinamide + L-Glutamine + H2O → ADP + 2-(Formamido)-N1-(5-phospho-D-ribosyl)acetamidine + L-Glutamate + H+ + Phosphate in the cytosol. Phosphoribosylformylglycinamidine synthase (EC 6.3.5.3), encoded by purL.
- ATP + 2-(Formamido)-N1-(5-phospho-D-ribosyl)acetamidine → ADP + 5-amino-1-(5-phospho-D-ribosyl)imidazole + 2 H+ + Phosphate in the cytosol. Phosphoribosylaminoimidazole synthase (EC 6.3.3.1), encoded by purM.
- 5-amino-1-(5-phospho-D-ribosyl)imidazole + ATP + Bicarbonate → 5-phosphoribosyl-5-carboxyaminoimidazole + ADP + H+ + Phosphate in the cytosol. Phosphoribosylaminoimidazole carboxylase (EC 6.3.4.18), encoded by purK.
- 10-Formyltetrahydrofolate + 5-Amino-1-(5-Phospho-D-ribosyl)imidazole-4-carboxamide ⇌ 5-Formamido-1-(5-phospho-D-ribosyl)imidazole-4-carboxamide + 5,6,7,8-Tetrahydrofolate in the cytosol. Phosphoribosylaminoimidazolecarboxamide formyltransferase (EC 2.1.2.3), encoded by purH.
- H2O + IMP ⇌ 5-Formamido-1-(5-phospho-D-ribosyl)imidazole-4-carboxamide in the cytosol. IMP cyclohydrolase (EC 2.1.2.3, 3.5.4.10), encoded by purH.
- ATP + Formate + N1-(5-Phospho-D-ribosyl)glycinamide → ADP + N2-Formyl-N1-(5-phospho-D-ribosyl)glycinamide + H+ + Phosphate in the cytosol. GAR transformylase-T (EC 2.1.2.-), encoded by purT.
- (S)-Dihydroorotate + Menaquinone 8 → Menaquinol 8 + Orotate in the cytosol. Dihydroorotic acid (menaquinone-8), encoded by pyrD.
- H+ + Orotidine 5'-phosphate → CO2 + UMP in the cytosol. Orotidine-5'-phosphate decarboxylase (EC 4.1.1.23), encoded by pyrF.
- 5-amino-1-(5-phospho-D-ribosyl)imidazole-4-carboxylate + L-Aspartate + ATP → (S)-2-[5-Amino-1-(5-phospho-D-ribosyl)imidazole-4-carboxamido]succinate + ADP + H+ + Phosphate in the cytosol. Phosphoribosylaminoimidazolesuccinocarboxamide synthase (EC 6.3.2.6), encoded by purC.
- (S)-2-[5-Amino-1-(5-phospho-D-ribosyl)imidazole-4-carboxamido]succinate ⇌ 5-Amino-1-(5-Phospho-D-ribosyl)imidazole-4-carboxamide + Fumarate in the cytosol. Adenylosuccinate lyase (EC 4.3.2.2), encoded by purB.
- N6-(1,2-Dicarboxyethyl)-AMP ⇌ AMP + Fumarate in the cytosol. Adenylsuccinate lyase (EC 4.3.2.2), encoded by purB.
- L-Aspartate + GTP + IMP → N6-(1,2-Dicarboxyethyl)-AMP + GDP + 2 H+ + Phosphate in the cytosol. Adenylosuccinate synthase (EC 6.3.4.4), encoded by YPO_RS02895.
- GMP + 2 H+ + NADPH → IMP + NADP+ + Ammonium in the cytosol. GMP reductase (EC 1.7.1.7), encoded by YPO_RS18110.
- H2O + IMP + NAD+ → H+ + NADH + Xanthosine 5'-phosphate in the cytosol. IMP dehydrogenase (EC 1.1.1.205), encoded by guaB.
- ATP + L-Glutamine + H2O + Xanthosine 5'-phosphate → AMP + L-Glutamate + GMP + 2 H+ + Diphosphate in the cytosol. GMP synthase (EC 6.3.5.2), encoded by guaA.

Genes: purN, purT, purB, YPO_RS02895, purH, purK, purE, pyrI, pyrB, pyrG, pyrD, pyrC, purF, YPO_RS18110, guaA, guaB, pyrF, pyrE, purD, purM, purC, purL